SIPA1: innate immunity interactions
Curated in InnateDB. Organism: Homo sapiens.

- CDKN1A interacts with SIPA1 (physical association). coimmunoprecipitation, epithelial cell, embryonic kidney cell line, PMID 21988832